# HNRNPA3
Type: protein
Organism: Homo sapiens
Identifier: P51991
Protein name: Heterogeneous nuclear ribonucleoprotein A3

Curated causal relations that act on it:
UBQLN2 (Ubiquilin-2) stabilizes HNRNPA3 by binding.
  Evidence (PMID 25616961): We screened a yeast two-hybrid library using the central domain of ubiquilin-2 hoping to identify proteins whose binding is affected by the UBQLN2 mutations.  Additionally, our evidence that ubiquilin-2 is in- volved in stabilizing hnRNPA1 protein